Type: complex
Organism: Homo sapiens

Curated causal relations that act on it:
IWS1 (Protein IWS1 homolog) is a component of [this complex].
  Evidence (PMID 19141475; Homo sapiens): We showed recently that Spt6, a transcription elongation factor and histone H3 chaperone, binds to the Ser2P CTD and recruits Iws1 and the REF1/Aly mRNA export adaptor to facilitate mRNA export.In vitro, recombinant Spt6 binds selectively to a stretch of uninterrupted consensus repeats located in the N-terminal half of the CTD and recruits Iws1. Thus Iws1 connects two distinct CTD-binding proteins, Spt6 and HYPB/Setd2, in a megacomplex that affects mRNA export as well as the histone modification state of active genes.

SETD2 (Histone-lysine N-methyltransferase SETD2) is a component of [this complex].
  Evidence (PMID 19141475; Homo sapiens): We showed recently that Spt6, a transcription elongation factor and histone H3 chaperone, binds to the Ser2P CTD and recruits Iws1 and the REF1/Aly mRNA export adaptor to facilitate mRNA export.In vitro, recombinant Spt6 binds selectively to a stretch of uninterrupted consensus repeats located in the N-terminal half of the CTD and recruits Iws1. Thus Iws1 connects two distinct CTD-binding proteins, Spt6 and HYPB/Setd2, in a megacomplex that affects mRNA export as well as the histone modification state of active genes.

SUPT6H (Transcription elongation factor SPT6) is a component of [this complex].
  Evidence (PMID 19141475; Homo sapiens): We showed recently that Spt6, a transcription elongation factor and histone H3 chaperone, binds to the Ser2P CTD and recruits Iws1 and the REF1/Aly mRNA export adaptor to facilitate mRNA export.In vitro, recombinant Spt6 binds selectively to a stretch of uninterrupted consensus repeats located in the N-terminal half of the CTD and recruits Iws1. Thus Iws1 connects two distinct CTD-binding proteins, Spt6 and HYPB/Setd2, in a megacomplex that affects mRNA export as well as the histone modification state of active genes.

Regulated entity: Iws1:Spt6:CTD complex
Identifier: SIGNOR-C548
Members: SUPT6H, IWS1, SETD2